Organism: Homo sapiens
Category: Drug Action

## Compounds and other labels in the diagram
Albendazole

Pathway: Albendazole Drug Metabolism Action Pathway (PW144637)